Grancalcin (gene GCA, UniProt P28676, HMDBP07717, locus 2q24.2)

Organism: Homo sapiens
Location: Cytoplasm; Peripheral membrane protein; Cytoplasmic side; Cytoplasmic granule membrane
General function: Involved in calcium ion binding
Specific function: Calcium-binding protein that may play a role in the adhesion of neutrophils to fibronectin. May play a role in the formation of focal adhesions

Associated metabolites
Calcium

Gene Ontology
Function: cation binding; ion binding; metal ion binding; binding; calcium ion binding

References
PMID 14702039, PMID 15815621, PMID 15489334, PMID 1737748, PMID 1530588, PMID 11279160, PMID 12804766, PMID 10903868, PMID 11717497